Target: NIFK
Organism: Homo sapiens
Identifier: Q9BYG3
Protein name: MKI67 FHA domain-interacting nucleolar phosphoprotein

Regulation collected from pathway and interaction resources:
GSK3B (Glycogen synthase kinase-3 beta) activates NIFK [BEL-Large-Corpus, HPRD, PhosphoNetworks, PhosphoPoint, PhosphoSite, SIGNOR, iPTMnet, phosphoELM; PMID 11342549, 16244663, 16565220, 17081983, 15212693]
CDK1 (Cyclin-dependent kinase 1) activates NIFK [HPRD, PhosphoSite, REACH, SIGNOR, Sparser, iPTMnet, phosphoELM; PMID 11342549, 16244663, 25826659, 32978522]
GSK3A (Glycogen synthase kinase-3 alpha) activates NIFK [HPRD, PhosphoNetworks, PhosphoPoint, PhosphoSite, SIGNOR, iPTMnet, phosphoELM; PMID 11342549, 16244663, 16565220, 17081983]
Phosphorylation at Ser230 by GSK3A [HPRD, KEA, PhosphoSite, phosphoELM; PMID 16244663]; GSK3B [HPRD, KEA, PhosphoSite, phosphoELM; PMID 16244663]
Phosphorylation at Thr234 by GSK3B [BEL-Large-Corpus, HPRD, KEA, PhosphoNetworks, PhosphoSite, SIGNOR, phosphoELM; PMID 11342549, 16244663, 16565220, 17081983, 15212693]; GSK3A [HPRD, KEA, PhosphoNetworks, PhosphoSite, SIGNOR, phosphoELM; PMID 11342549, 16244663, 16565220, 17081983]
Phosphorylation at Thr238 by CDK1 [HPRD, PhosphoSite, REACH, SIGNOR, Sparser, phosphoELM; PMID 16244663, 25826659]
Binding partners, no direction known: MKI67 [DIP, DOMINO, HINT, HPRD, IntAct, Lit-BM-17, SPIKE; PMID 11342549, 16244663, 14659764, 26949251]

Intercellular roles and location: intracellular